L-valine biosynthesis in Nautilia profundicola (strain ATCC BAA-1463 / DSM 18972 / AmH)

Class: Amino-acid biosynthesis

Sub-pathway: L-valine from pyruvate
Step 3 of 4: Dihydroxy-acid dehydratase, gene ilvD (NAMH_1743), UniProt B9L6Y0, EC 4.2.1.9
  (2R)-2,3-dihydroxy-3-methylbutanoate => 3-methyl-2-oxobutanoate + H2O [RHEA:24809]
  (2R,3R)-2,3-dihydroxy-3-methylpentanoate => (S)-3-methyl-2-oxopentanoate + H2O [RHEA:27694]
  Cofactors: [2Fe-2S] cluster, Mg(2+)
  Function: Functions in the biosynthesis of branched-chain amino acids. Catalyzes the dehydration of (2R,3R)-2,3-dihydroxy-3-methylpentanoate (2,3-dihydroxy-3-methylvalerate) into 2-oxo-3-methylpentanoate (2-oxo-3-methylvalerate) and of (2R)-2,3-dihydroxy-3-methylbutanoate (2,3-dihydroxyisovalerate) into 2-oxo-3-methylbutanoate (2-oxoisovalerate), the penultimate precursor to L-isoleucine and L-valine, respectively.
  Evidence for the pathway: by sequence model
